Caption: Cytosolic and nuclear O-GlcNAc glycosylation constitutes a dynamic process that regulates the activity, the localisation or the stability of the modified proteins. O-GlcNAc glycosylation of proteins on serine and threonine residues depends on the flux of glucose through the hexosamine biosynthetic pathway (HBP). A fraction (2 to 5%) of the glucose entering the cell is directed into this pathway for the biosynthesis of UDP-GlcNAc. OGT uses UDP-GlcNAc as a substrate to add GlcNAc on serine or threonine residues, and its activity is tightly dependent on the concentration of UDP-GlcNAc in the cell. These modifications can be reversed by O-GlcNAcase (OGA), which removes the O-GlcNAc moiety from O-GlcNAc-modified proteins. Experimentally, the level of O-GlcNAc in proteins can be increased by incubating cells with glucosamine (which bypasses allosteric inhibition of the rate limiting enzyme GFAT (Glutamine Fructose 6-P amidotransferase)), or with PUGNAc (O-[2-acetamido-2-deoxy-D-glucopyranosylidene] amino-N-phenylcarbamate), which inhibits deglycosylation by OGA.
Paper: O-GlcNAcylation-Inducing Treatments Inhibit Estrogen Receptor α Expression and Confer Resistance to 4-OH-Tamoxifen in Human Breast Cancer-Derived MCF-7 Cells. Shahzina Kanwal, et al. PLoS One. 2013;8(7):e69150. PMC3730543, F1
Pathway figure: O-GlcNAcylation-Inducing Treatments Inhibit Estrogen Receptor A Expression and Confer Resistance to 4-OH-Tamoxifen in Human Breast Cancer-Derived MCF-7 Cells
